MIR544A (Homo sapiens): relations recorded in Comparative Toxicogenomics Database

MIR544A is affected by methylisothiazolinone [PMID 31629900].